Curated chemical-gene interactions, Comparative Toxicogenomics Database
Organism: Anolis carolinensis

The compound binds to protein:
- ESR1 (PMID 11162928)

Compound: Genistein (MeSH D019833)
